2-aminoethylphosphonate:pyruvate aminotransferase (phnW, PA1310)

Organism: Pseudomonas aeruginosa PAO1
Location: Cytoplasmic
General function: organic phosphonate catabolic process, metabolic process
Specific function: pyridoxal phosphate binding, 2-aminoethylphosphonate-pyruvate transaminase activity, catalytic activity